Organism: Ruegeria sp. (strain TM1040) (Silicibacter sp.)

Sub-pathway: CoA from (R)-pantothenate
Step 1 of 5: Type III pantothenate kinase, gene coaX (TM1040_0762), UniProt Q1GIM1, EC 2.7.1.33
  (R)-pantothenate + ATP = (R)-4'-phosphopantothenate + ADP + H(+) [RHEA:16373]
  Cofactors: NH4(+), K(+)
  Location: Cytoplasm
  Evidence for the pathway: by sequence model
Step 4 of 5: Phosphopantetheine adenylyltransferase, gene coaD (TM1040_1109), UniProt Q1GHM4, EC 2.7.7.3
  (R)-4'-phosphopantetheine + ATP + H(+) = 3'-dephospho-CoA + diphosphate [RHEA:19801]
  Cofactors: Mg(2+)
  Location: Cytoplasm
  Function: Reversibly transfers an adenylyl group from ATP to 4'-phosphopantetheine, yielding dephospho-CoA (dPCoA) and pyrophosphate.
  Evidence for the pathway: by sequence model

Pathway: coenzyme A biosynthesis (cofactor biosynthesis) in Ruegeria sp. (strain TM1040) (Silicibacter sp.).
